Organism: Arabidopsis thaliana
Source: PlantGSEA

Genes (41):
- AOP1 (2-oxoglutarate (2OG) and Fe(II)-dependent oxygenase superfamily protein)
- SOT16 (sulfotransferase 16)
- AKN2 (APS-kinase 2)
- IMS2 (2-isopropylmalate synthase 2)
- CYSD1 (cysteine synthase D1)
- ST2B (sulfotransferase 2B)
- CYP79B3 (cytochrome P450, family 79, subfamily B, polypeptide 3)
- MTO1 (Pyridoxal phosphate (PLP)-dependent transferases superfamily protein)
- SIR (sulfite reductase)
- APS1 (ATP sulfurylase 1)
- UGT74B1 (UDP-glucosyl transferase 74B1)
- APS2 (Pseudouridine synthase/archaeosine transglycosylase-like family protein)
- OASA1 (O-acetylserine (thiol) lyase (OAS-TL) isoform A1)
- AT2G03750 (P-loop containing nucleoside triphosphate hydrolases superfamily protein)
- OASB (O-acetylserine (thiol) lyase B)
- CYSD2 (cysteine synthase D2)
- ST4B (sulfotransferase 4B)
- CYP79B2 (cytochrome P450, family 79, subfamily B, polypeptide 2)
- ST2A (sulfotransferase 2A)
- CYP79F1 (cytochrome p450 79f1)
- DES1 (L-cysteine desulfhydrase 1)
- MS2 (methionine synthase 2)
- SUR1 (Tyrosine transaminase family protein)
- CYP83B1 (cytochrome P450, family 83, subfamily B, polypeptide 1)
- ST4A (sulfotransferase 4A)
- APK (APS kinase)
- APK4 (adenosine-5'-phosphosulfate (APS) kinase 4)
- OASC (O-acetylserine (thiol) lyase isoform C)
- MAM1 (methylthioalkylmalate synthase 1)
- SOT17 (sulfotransferase 17)
- APR2 (5'adenylylphosphosulfate reductase 2)
- CBL (cystathionine beta-lyase)
- ESP
- CYP83A1 (cytochrome P450, family 83, subfamily A, polypeptide 1)
- SOT18 (desulfo-glucosinolate sulfotransferase 18)
- APK3 (adenosine-5'-phosphosulfate (APS) kinase 3)
- SERAT2;2 (serine acetyltransferase 2;2)
- CYP79F2 (cytochrome P450, family 79, subfamily F, polypeptide 2)
- APS3 (Pseudouridine synthase/archaeosine transglycosylase-like family protein)
- APR1 (APS reductase 1)
- APR3 (APS reductase 3)

Gene set: KEMPEMA_MP_DN
Down-expression levels of glucosinolate-metabolism and primary sulfur-metabolism genes in response to MP (Table 3 PubmedID:17189325)
Collection: Literature
